Pathway figure: Proposed signaling scheme for ischemic preconditioning
Paper: Cardioprotective PKG-independent NO signaling at reperfusion. Michael V. Cohen, et al. Am J Physiol Heart Circ Physiol. 2010 Dec;299(6):H2028-H2036. PMC3006290, F1
Possible Homo sapiens genes, matched automatically to the figure's text: GC, GSK3B, AR

Caption: Proposed signaling scheme for ischemic preconditioning. Note that in the schematic, nitric oxide synthase (NOS) signals through protein kinase G (PKG) upstream in the trigger pathway but acts in a PKG-independent manner downstream in the mediator pathway at reperfusion. The role of glycogen synthase kinase-3β (GSK-3β) is controversial, but if it is in the pathway, then it must be downstream of the newly described NOS site. AR, adenosine receptor; PI3-K, phosphatidylinositol 3-kinase; PLC, phospholipase C; PLD, phospholipase D; ERK, extracellular signal-regulated kinase; GC, guanylyl cyclase; PKC, protein kinase C; mKATP, mitochondrial ATP-dependent K+ channel; mPTP, mitochondrial permeability transition pore; RISK, reperfusion injury survival kinases.
